MCCC1-AS1 (Homo sapiens): relations recorded in Comparative Toxicogenomics Database

MCCC1-AS1 is affected by acrylamide [PMID 32763439].